Drug: Difluanine hydrochloride (USAN)
KEGG drug D03811

Properties
* Formula: C28H33F2N3. 3HCl
* Exact mass: 557.1943
* Mol weight: 558.9613

Efficacy
* Stimulant (central)

Cross-references
* CAS: 5522-33-8
* PubChem: 17397899
* LigandBox: D03811
* NIKKAJI: J244.709F
